Pathway: UMP biosynthesis via salvage pathway
Organism: Corynebacterium jeikeium (strain K411)

Class: Pyrimidine metabolism

Sub-pathway: UMP from uracil
Step 1 of 1: Uracil phosphoribosyltransferase, gene upp (jk1676), UniProt Q4JTK4, EC 2.4.2.9
  UMP + diphosphate = 5-phospho-alpha-D-ribose 1-diphosphate + uracil [RHEA:13017]
  Cofactors: Mg(2+)
  Regulation: Allosterically activated by GTP.
  Evidence for the pathway: by sequence model
